Pentalen-13-ol
KEGG compound C19938

[Properties]
- Formula: C15H24O
- Exact mass: 220.1827
- Mol weight: 220.35

[Reactions]
- Pentalenene + 2 Reduced ferredoxin + 2 H+ + Oxygen <=> Pentalen-13-ol + 2 Oxidized ferredoxin + H2O (R09812, EC 1.14.15.32, 1.14.13.133)
- Pentalen-13-ol + 2 Reduced ferredoxin + 2 H+ + Oxygen <=> Pentalen-13-al + 2 Oxidized ferredoxin + 2 H2O (R09813, EC 1.14.15.32, 1.14.13.133)

[Classification]
- Lipids > PR  Prenol lipids > PR01 Isoprenoids > PR0103 C15 isoprenoids (sesquiterpenes) > PR010374 Pentalenane sesquiterpenoids

[Cross-references]
- PubChem: 135626404
